# THEM6
Organism: Homo sapiens
Identifier: Q8WUY1
Protein name: Protein THEM6

Regulation collected from pathway and interaction resources:
1. Binding partners, no direction known: CFTR [HINT, SPIKE; PMID 17110338, 26618866, 17145710]

Intercellular roles and location: ecm, intracellular, secreted